ubiquinol oxidase (H+-transporting) (EC 7.1.1.3): catalytic mechanism

The cytochrome bo3 ubiquinol oxidase from E. coli is a terminal enzyme in the respiratory chain, oxidising the membrane-soluble ubiquinol-8 and reducing molecular dioxygen, and pumping four protons across the membrane to generate a proton gradient that is used to drive ATP synthesis. Ubiquinol oxidase is homologous to cytochrome c oxidase; both have four subunits, the same redox mechanism, the same electron transfer pathway and conserved proton pumping channels.
Reference protein: Cytochrome bo(3) ubiquinol oxidase subunit 1, cyoB (P0ABI8) of Escherichia coli (strain K12); Cytochrome bo(3) ubiquinol oxidase subunit 2, cyoA (P0ABJ1) of Escherichia coli (strain K12); Cytochrome bo(3) ubiquinol oxidase subunit 3, cyoC (P0ABJ3) of Escherichia coli (strain K12)
Reaction: 2 ubiquinol (CHEBI:17976) + hydron (CHEBI:15378) + dioxygen (CHEBI:15379) => 2 water (CHEBI:15377) + 2 ubiquinones (CHEBI:16389) + hydron (CHEBI:15378)

Catalytic residues:
- Thr201 (Thr201 in PDB 1fft chain A, CATH 1.20.210.10): proton shuttle (general acid/base)
- Tyr61 (Tyr61 in PDB 1fft chain A, CATH 1.20.210.10): proton shuttle (general acid/base)
- Arg71 (Arg71 in PDB 1fft chain A, CATH 1.20.210.10): electrostatic stabiliser
- Asp75 (Asp75 in PDB 1fft chain A, CATH 1.20.210.10): electrostatic stabiliser
- Met79 (Met79 in PDB 1fft chain A, CATH 1.20.210.10): electron shuttle
- Phe103 (Phe103 in PDB 1fft chain A, CATH 1.20.210.10): electron shuttle
- Asn142 (Asn142 in PDB 1fft chain A, CATH 1.20.210.10): proton shuttle (general acid/base)
- Asn124 (Asn124 in PDB 1fft chain A, CATH 1.20.210.10): proton shuttle (general acid/base)
- Asp135 (Asp135 in PDB 1fft chain A, CATH 1.20.210.10): proton shuttle (general acid/base)
- Ser145 (Ser145 in PDB 1fft chain A, CATH 1.20.210.10): proton shuttle (general acid/base)
- Thr149 (Thr149 in PDB 1fft chain A, CATH 1.20.210.10): proton shuttle (general acid/base)
- Thr204 (Thr204 in PDB 1fft chain A, CATH 1.20.210.10): proton shuttle (general acid/base)
- Thr211 (Thr211 in PDB 1fft chain A, CATH 1.20.210.10): proton shuttle (general acid/base)
- His284 (His284 in PDB 1fft chain A, CATH 1.20.210.10): metal ligand, modifies pKa
- Glu286 (Glu286 in PDB 1fft chain A, CATH 1.20.210.10): proton shuttle (general acid/base)
- Tyr288 (Tyr288 in PDB 1fft chain A, CATH 1.20.210.10): electron shuttle, proton shuttle (general acid/base)
- Phe420 (Phe420 in PDB 1fft chain A, CATH 1.20.210.10): electron shuttle
- Ser299 (Ser299 in PDB 1fft chain A, CATH 1.20.210.10): proton shuttle (general acid/base)
- Ser315 (Ser315 in PDB 1fft chain A, CATH 1.20.210.10): proton shuttle (general acid/base)
- Thr359 (Thr359 in PDB 1fft chain A, CATH 1.20.210.10): proton shuttle (general acid/base)
- Lys362 (Lys362 in PDB 1fft chain A, CATH 1.20.210.10): proton shuttle (general acid/base)
- His419 (His419 in PDB 1fft chain A, CATH 1.20.210.10): electron shuttle
- His421 (His421 in PDB 1fft chain A, CATH 1.20.210.10): electron shuttle

Mechanism proposal 1 (rating 3 of 3): The bo3 ubiquinol oxidase has a tightly bound ubiquinol at the QH (high affinity) site, low-spin protoheme b (heme b) and a redox active binuclear centre comprising a copper ion (CuB) and an O-type heme (heme o3). Tyr 288 is near CuB and heme o3, and has a low pKa due to a covalent bond with His 284. In the resting (oxidised or O) state, the heme o3 contains Fe(III) and CuB is Cu(II). A hydroxide ion is bound by Fe and CuB. A fully reduced ubiquinol docks in a low affinity QL site. From here two electrons are transferred to the tightly bound ubiquinone at the QH site. An electron is transferred from the QH site (via Met 79, Phe 103, heme b, His 421, Phe 420 and His 419) to the binuclear centre, giving a semi-reduced E state. This occurs at the same time as a proton is accepted by the hydroxide to give a water, which leaves. The semiubiquinone at QH is a neutral radical, stabilised by hydrogen bonding between semiubiquinone atom O1 (which is protonated) and Asp 75 and Arg 71. The second electron is transferred from the semiquinone at QH to the binuclear centre (via the same route as the first electron) to give the fully reduced R state, in which the binuclear centre contains Fe(II) and Cu(I). Molecular oxygen then binds to Fe(II), giving a short-lived A state. The next intermediate depends on whether there is an electron available on heme b (which will be delivered by a second ubiquinol docking at site QL, via the same route as before):(a) If there is an electron available on heme b, four electrons (one from heme b, one from CuB, two from heme o3) reduce oxygen to yield a oxo-ferryl adduct with Fe(IV)=O and Cu(II) (the PR state). Water is produced, with the protons from a pool of water above the active site and/or Tyr 288. (b) If there is no electron available on heme b, four electrons (one from CuB, two from heme o3, one from Tyr 288) reduce oxygen to yield a oxo-ferryl adduct with Fe(IV)=O, Cu(II) and a Tyr 288 radical (the PM state). Water is produced, with the protons from a pool of water above the active site and Tyr 288. Both the P states decay to the F state (by protonation of Tyr 288 for PR, and reduction and protonation for PM) which also has Fe(IV)=O and Cu(II) but a regenerated Tyr 288. The second electron from the second QL ubiquinol is delivered to give the resting O state with Fe(III), Cu(II), hydroxide and protonated Tyr 288. The protons for water production and the associated proton pumping are sourced from the cytosolic side of the membrane. There are two channels, homologous to the K and D channels of the better studied cytochrome c oxidase: K channel - from Ser 315, via Ser 299, Lys 362, Thr 359 and the heme o3 hydroxyethylfarnesyl tail, to Tyr 288 D channel - from Asp 135, via Asn 124, Thr 211, Asn 142, Asn 124, Tyr 61, Thr 204, Ser 145, Thr 201 and Thr 149, to Glu 286. The K channel is used for two protons required to move from the O state to the R state; the D channel is used for the six other protons required for movement from the A state through to the O state. The mechanism for coupling oxygen reduction and proton pumping is not known and has long been a topic of debate.
Step 1. 
References: Cytochrome oxidase, ligands and electrons (PMID:15598510); Direct Infrared Detection of the Covalently Ring Linked His−Tyr Structure in the Active Site of the Heme−Copper Oxidases† (PMID:12450405); Characterization of the Exchangeable Protons in the Immediate Vicinity of the Semiquinone Radical at the QH Site of the Cytochrome bo3 from Escherichia coli (PMID:16624801); The roles of the two proton input channels in cytochrome c oxidase from Rhodobacter sphaeroides probed by the effects of site-directed mutations on time-resolved electrogenic intraprotein proton transfer (PMID:9256439); The structure of the ubiquinol oxidase from Escherichia coli and its ubiquinone binding site. (PMID:11017202); Kinetics and intermediates of the reaction of fully reduced Escherichia coli bo₃ ubiquinol oxidase with O₂. (PMID:25076393); Differential effects of glutamate-286 mutations in the aa(3)-type cytochrome c oxidase from Rhodobacter sphaeroides and the cytochrome bo(3) ubiquinol oxidase from Escherichia coli. (PMID:21684251); Characterization of mutants that change the hydrogen bonding of the semiquinone radical at the QH site of the cytochrome bo3 from Escherichia coli. (PMID:17267395)
